MYLK3 (Homo sapiens): relations recorded in PhosphoSitePlus

MYLK3 controls phosphorylation of MEF2C [PMID 21556048]; MYL12A [PMID 7836446, 8530442, 9651368, 9786863, 10944522, 11062269 and 52 more]; TNNI3 [PMID 8543035, 11121119, 15134451, 18445579, 19366211, 20079747 and 19 more].